Relations between molecules in a Homo sapiens pathway from HumanCyc.
Pathway Commons derived these pairs by rule from the database's reactions. Any PMIDs belong to those reactions, and may not test the pair.

CYP1A2 catalyses a step that precedes the step catalysed by SULT1A1 [PMID 11181495, 12067565, 15616152, 16167840, 17279779, 17909072 and 4 more]; SULT1A2 [PMID 447677, 15616152, 16167840, 17279779, 17909072, 20192249 and 1 more].
CYP1B1 catalyses a step that precedes the step catalysed by SULT1A1 [PMID 11181495, 12067565, 15616152, 17279779, 17293380, 19666078 and 2 more]; SULT1A2 [PMID 447677, 15616152, 17279779, 26940682].
CYP2A6 catalyses a step that precedes the step catalysed by SULT1A1 [PMID 10616189, 11181495, 11376561, 11393269, 11927840, 12401345 and 3 more]; SULT1A2 [PMID 447677]; UGT2B11 [PMID 1352209, 2249376, 2362266, 3557628, 8301571, 8627511 and 2 more].
CYP2C19 catalyses a step that precedes the step catalysed by SULT1A1 [PMID 9714305, 11181495, 12067565, 15616152, 16517757, 17279779 and 3 more]; SULT1A2 [PMID 447677, 15616152, 17279779, 26940682]; UGT2B11 [PMID 15616152].
Each of CYP2S1, CYP2U1, CYP4X1 catalyses a step that precedes the step catalysed by SULT1A1; SULT1A2 [PMID 447677]; UGT2B11 [PMID 1352209, 2249376, 2362266, 3557628, 8301571, 13872096 and 1 more].
POR catalyses a step that precedes the step catalysed by SULT1A1, UGT2B11 [PMID 15616152]; SULT1A2 [PMID 447677, 15616152].
melatonin is consumed under control of CYP1A2 [PMID 15616152, 15626586, 15824912, 17565714, 22634058, 25623066]; CYP1B1, CYP2C19, POR [PMID 15616152]; CYP2A6, CYP2S1, CYP2U1, CYP4X1.
N-acetylserotonin is consumed under control of SULT1A1, UGT2B11; SULT1A2 [PMID 447677].
6-hydroxymelatonin is consumed under control of SULT1A1; SULT1A2 [PMID 447677].
UDP-alpha-D-glucuronate(3-) is consumed under control of UGT2B11 [PMID 1339448, 1352209, 2229315, 2249376, 2627761, 3090812 and 19 more].
3'-phosphonato-5'-adenylyl sulfate(4-) is consumed under control of SULT1A1 [PMID 6950087, 8126143, 8697101, 9034160, 9463486, 9566739 and 11 more]; SULT1A2 [PMID 447677, 8697101, 9566739, 9852044, 11154739, 11535246 and 3 more].
melatonin is used to produce N-acetylserotonin, formaldehyde; 6-hydroxymelatonin [PMID 12044950, 15616152].
N-acetylserotonin is used to produce UDP(3-), adenosine 3',5'-bismonophosphate(4-).
6-hydroxymelatonin is used to produce adenosine 3',5'-bismonophosphate(4-), synephrinium.
UDP-alpha-D-glucuronate(3-) is used to produce UDP(3-) [PMID 1339448, 1352209, 1503811, 2229315, 2249376, 2627761 and 65 more].
3'-phosphonato-5'-adenylyl sulfate(4-) is used to produce adenosine 3',5'-bismonophosphate(4-) [PMID 1147079, 1330860, 1554716, 1588921, 1898735, 1899619 and 116 more]; synephrinium.
Each of CYP1A2, CYP1B1 controls production of 6-hydroxymelatonin [PMID 15616152].
Each of CYP2A6, CYP2S1, CYP2U1, CYP4X1 controls production of 6-hydroxymelatonin, N-acetylserotonin, formaldehyde.
Each of CYP2C19, POR controls production of N-acetylserotonin, formaldehyde [PMID 15616152].
SULT1A1 controls production of adenosine 3',5'-bismonophosphate(4-) [PMID 6950087, 8126143, 8697101, 9034160, 9463486, 9566739 and 11 more]; synephrinium.
SULT1A2 controls production of adenosine 3',5'-bismonophosphate(4-) [PMID 447677, 8697101, 9566739, 9852044, 11154739, 11535246 and 3 more]; synephrinium [PMID 447677].
UGT2B11 controls production of UDP(3-) [PMID 1339448, 1352209, 2229315, 2249376, 2627761, 3090812 and 17 more].
N-acetylserotonin reacts with 3'-phosphonato-5'-adenylyl sulfate(4-), UDP-alpha-D-glucuronate(3-).
6-hydroxymelatonin reacts with 3'-phosphonato-5'-adenylyl sulfate(4-).
Found in complexes with one another: CYP2C19, POR.

Genes (11): CYP1A2, CYP1B1, CYP2A6, CYP2C19, CYP2S1, CYP2U1, CYP4X1, POR, SULT1A1, SULT1A2, UGT2B11
Small molecules (9): 3'-phosphonato-5'-adenylyl sulfate(4-); 6-hydroxymelatonin; N-acetylserotonin; UDP(3-); UDP-alpha-D-glucuronate(3-); adenosine 3',5'-bismonophosphate(4-); formaldehyde; melatonin; synephrinium

Pathway: melatonin degradation I